Pathway figure: L-arginine/NO/cGMP/KATP pathway in cardiovascular diseases, and its modulation by phytochemicals
Paper: Targeting L-arginine/NO/cGMP/KATP pathway by phytochemicals: therapeutic applications and clinical perspectives. Seyede Zahra Hosseini, et al. Front Pharmacol. 2025 Nov 28;16(NA). PMC12698475, F1
Candidate Homo sapiens genes, from OCR of the figure and alias matching: SMAD2, TNF, CAT

Caption: The L-arginine/NO/cGMP/KATP pathway in cardiovascular diseases, and its modulation by phytochemicals. The figure illustrates how the L-arginine/NO/cGMP/KATP pathway regulates vascular and cardiac function under physiological and pathological conditions. Left panel (Physiological condition): In endothelial cells, L-arginine is converted by NOS to NO, which activates cGMP signaling and KATP channels. The pathway results in vasodilation, inhibition of platelet aggregation, reduced leukocyte adhesion, fibrinolysis, and decreased vascular smooth muscle cell proliferation and blood pressure. Right panel (Impaired NO signaling in cardiovascular disease): Under pathological conditions such as atherosclerosis, hypertension, and heart failure, NO synthesis or bioavailability is reduced, often due to increased arginase activity or oxidative stress. This leads to endothelial dysfunction, impaired vasodilation, elevated vascular resistance, and ischemia–reperfusion injury. Central section (Phytochemical modulation): Various plant-derived phytochemicals enhance NO production, restore eNOS activity, reduce oxidative stress, and modulate downstream signaling. These effects collectively improve vasodilation, decrease blood pressure, and protect against cardiac hypertrophy, ischemic injury, and heart failure. Akt: Protein kinase B (PKB), Ang II: Angiotensin II, CAT: Catalase, cGMP: Cyclic Guanosine Monophosphate, eNOS: Endothelial Nitric Oxide Synthase, IL-6: Interleukin 6, iNOS: Inducible Nitric Oxide Synthase, MDA: Malondialdehyde, MMP: Matrix Metalloproteinase, NF-κB: Nuclear Factor Kappa B, NO: Nitric Oxide, PI3K: Phosphoinositide 3-kinase, ROS: Reactive Oxygen Species, Smad2/3: SMAD family member 2 and 3, TGF-β1: Transforming Growth Factor beta 1, TNF-α: Tumor Necrosis Factor alpha. Figures were Created by Canva
